Organism: Homo sapiens

Complexes listed under this subunit:
- [this subunit] x2 [PDB; PDB:7luo]
- CyclinA2/CDK18: [this subunit], CDK18 [SIGNOR]
- BCDIN3-TAP: HEXIM1, [this subunit], CDK9, SART3, MEPCE [Compleat; PMID 17643375]
- E2F1-p107-cyclinA complex: [this subunit], RBL1, E2F1 [CORUM, Compleat; PMID 1531040]
- E2F4-p107-cyclinA complex: [this subunit], RBL1, E2F4 [CORUM, Compleat; PMID 12096339]
- [this subunit], CDC27 x2, ANAPC15, CDC20, CDC16 x2, CDC26 x2, ANAPC16, ANAPC13, ANAPC1, ANAPC11, CDC23 x2, ANAPC7 x2, ANAPC5, ANAPC4, ANAPC2, ANAPC10 [PDB; PDB:6q6g, PDB:6q6h]

Subunit: CCNA2